Organism: Oceanospirillum sp. MED92
Source: RegPrecise 3
Regulator type: RNA regulatory element
Size: 2 genes in 1 operons
Method: comparative genomics reconstruction; positions are relative to the first gene's start codon

Regulated operons:
Operon thiD-thiC
  Element: CATCTTGGTCGGGGT... at -145 (score 66.7)
  thiD (MED92_00790): Phosphomethylpyrimidine kinase (EC 2.7.4.7)
  thiC (MED92_00795): Thiamin biosynthesis protein ThiC

Regulon: TPP regulon
Biological process: Thiamine biosynthesis
Effector: Thiamine pyrophosphate
Regulator family: RF00059
Regulog: TPP - Oceanospirillales/Alteromonadales
